Curated chemical-gene interactions, Comparative Toxicogenomics Database
Organism: Homo sapiens

The compound results in increased activity of protein:
- CASP3 (PMID 19007765)

Compound: 3-(pentadec-10-enyl)catechol (MeSH C048342)
